Enzyme: 2-hexadecenal reductase
EC 1.3.1.27
Class: Oxidoreductases > Acting on the CH-CH group of donors > With NAD+ or NADP+ as acceptor
Systematic name: hexadecanal:NADP+ Delta2-oxidoreductase
Also called: 2-alkenal reductase; hexadecanal: NADP+ oxidoreductase

## Reaction
  hexadecanal + NADP+ = 2-trans-hexadecenal + NADPH + H+

## Reactions in KEGG
  Hexadecanal + NADP+ <=> Hexadecenal + NADPH + H+ (R02463)

## Substrates
  hexadecanal; NADP+

## Products
  2-trans-hexadecenal; NADPH; H+

## Comment
  Specific for long chain 2-trans- and 2-cis-alkenals, with chain length optimum around 14 to 16 carbon atoms.

## History
  EC 1.3.1.27 created 1976

## References
  Stoffel W and Darr W. 2-alkenal reductase isolation, properties and specificities. Hoppe Seylers Z Physiol Chem 355:54-60 (1974) PMID:4154890
